E3 ubiquitin ligase: CGRRF1 (cell growth regulator with ring finger domain 1)
Species: Homo sapiens
Database: UbiBrowser, known E3 ligase substrates
Description: E3 family: Other

Substrates (2):
- WLS (Wnt ligand secretion mediator): Ubiquitination of Evi involves the E2-conjugating enzyme UBE2J2 and the E3-ligase CGRRF1; PMID 29378775
- EGFR (epidermal growth factor receptor): CGRRF1 ubiquitinates EGFR through K48-linked ubiquitination, which leads to proteasome degradation; PMID 31801577
